Protein: FANCA (FA complementation group A)
Species: Homo sapiens
Database: PhosphoSitePlus regulatory sites
Protein type: DNA repair, damage
UniProt: O15360

Modified sites with a known effect (6):
- S165 phosphorylation: HSMFSRLsFCQELWK | function: ubiquitination; intracellular localization | process: DNA repair, induced | note: nuclear foci formation | PMID 27398318
- S347 phosphorylation: VQMQREWsFARTHPL | domain Fanconi_A_N | function: ubiquitination | PMID 27449087
- T351 phosphorylation: REWSFARtHPLLTSL | domain Fanconi_A_N | process: cell cycle regulation; cytoskeletal reorganization | note: maintenance of centrosomal integrity | PMID 23806870
- K921 sumoylation: RTFREVLkEEDVHLT | function: protein degradation | PMID 25751062
- S1149 phosphorylation: CLRSRDPsLMVDFIL | function: molecular association, regulation | note: Complementation assays showed similar results for WT-FANCA and S1149A mutant. | PMID 11855836
- S1449 phosphorylation: AAPDADLsQEPHLF_ | function: molecular association, regulation; ubiquitination | process: chromatin organization, altered | other binding: DNA (induced) | note: level of monoubiquitinated FANCD2 was decreased in FANCA S1449A mutant | PMID 19109555
